# DRAM2 (DNA damage regulated autophagy modulator 2)

Organism: Homo sapiens
Source: CollecTRI2
Regulator class: other regulator or complex
Content: signed links from curated resources and from text mining of abstracts (ExTRI2); counts in brackets are statements of an increase or a decrease

Activated targets (4):
- RAC1 (Rac family small GTPase 1): SIGNOR (2 up, 0 down); PMID 30755245
- RHOA (ras homolog family member A): SIGNOR (2 up, 0 down); PMID 30755245
- RHOC (ras homolog family member C): SIGNOR (2 up, 0 down); PMID 30755245
- ROCK1 (Rho associated coiled-coil containing protein kinase 1): SIGNOR (2 up, 0 down); PMID 30755245

Repressed targets (3):
- CDKN1A (cyclin dependent kinase inhibitor 1A): SIGNOR (0 up, 3 down); PMID 30755245
- RHOB (ras homolog family member B): SIGNOR (0 up, 3 down); PMID 30755245
- TP53 (tumor protein p53): SIGNOR (0 up, 3 down); PMID 30755245
